# MBD3 (methyl-CpG binding domain protein 3)

Organism: Homo sapiens
Source: CollecTRI2
Regulator class: DNA-binding transcription factor
Content: signed links from curated resources and from text mining of abstracts (ExTRI2); counts in brackets are statements of an increase or a decrease

Activated targets (8):
- BCL2L11 (BCL2 like 11): ExTRI2; PMID 33437388
- NOS2 (nitric oxide synthase 2): ExTRI2; PMID 19933858
- EPAS1 (endothelial PAS domain protein 1): ExTRI2 (2 up, 0 down); PMID 27465550
- LMO2 (LIM domain only 2): ExTRI2; PMID 19864643
- CDH1 (cadherin 1): ExTRI2; PMID 27898661
- MMP2 (matrix metallopeptidase 2): ExTRI2; PMID 32963182
- TNFSF10 (TNF superfamily member 10): ExTRI2; PMID 33437388
- ACTG1 (actin gamma 1): ExTRI2 (2 up, 0 down); PMID 38178023

Repressed targets (26):
- CDX2 (caudal type homeobox 2): ExTRI2; PMID 19888462
- TREM2 (triggering receptor expressed on myeloid cells 2): ExTRI2; PMID 34173118
- SNAI1 (snail family transcriptional repressor 1): ExTRI2; PMID 27898661
- STAT1 (signal transducer and activator of transcription 1): ExTRI2 (0 up, 3 down); PMID 32181805
- CTNNB1 (catenin beta 1): ExTRI2; PMID 27898661
- YAP1 (Yes1 associated transcriptional regulator): ExTRI2; PMID 32422133
- TGFB1 (transforming growth factor beta 1): ExTRI2; PMID 27898661
- POU5F1 (POU class 5 homeobox 1): ExTRI2, NTNU Curated (0 up, 13 down); PMID 17030610, 21608077, 35915078, 32422133, 23533168, 22156375
- NANOG (Nanog homeobox): ExTRI2 (0 up, 4 down); PMID 35915078, 32422133, 22156375, 23533168
- ACTA1 (actin alpha 1, skeletal muscle): ExTRI2; PMID 27898661
- JUN (Jun proto-oncogene, AP-1 transcription factor subunit): ExTRI2 (0 up, 2 down); PMID 27894081, 21196933
- ABCB1 (ATP binding cassette subfamily B member 1): ExTRI2; PMID 11865062
- EOMES (eomesodermin): ExTRI2; PMID 19888462
- SMAD3 (SMAD family member 3): ExTRI2; PMID 27898661
- AURKB (aurora kinase B): ExTRI2; PMID 18708766
- NTN1 (netrin 1): ExTRI2; PMID 26154507
- SOX2 (SRY-box transcription factor 2): ExTRI2; PMID 32422133
- TFPI2 (tissue factor pathway inhibitor 2): ExTRI2 (0 up, 3 down); PMID 35501390
- CDKN1A (cyclin dependent kinase inhibitor 1A): ExTRI2 (0 up, 5 down); PMID 16357148, 23658227, 32181805, 24821728, 24806090
- ERBB2 (erb-b2 receptor tyrosine kinase 2): ExTRI2; PMID 16357148
- SMAD2 (SMAD family member 2): ExTRI2; PMID 27898661
- REXO1 (RNA exonuclease 1 homolog): ExTRI2; PMID 35915078
- VIM (vimentin): ExTRI2; PMID 27898661
- HAND1 (heart and neural crest derivatives expressed 1): ExTRI2; PMID 19888462
- GNRH1 (gonadotropin releasing hormone 1): ExTRI2; PMID 34692086, 33744966
- CDH2 (cadherin 2): ExTRI2 (1 up, 1 down); PMID 27898661, 32963182

Targets with no sign in the literature, given a positive sign by the database's default rules (16):
- CXCL3 (C-X-C motif chemokine ligand 3): ExTRI2; PMID 19933858
- ESR1 (estrogen receptor 1): ExTRI2; PMID 31519689
- HACE1 (HECT domain and ankyrin repeat containing E3 ubiquitin protein ligase 1): ExTRI2; PMID 33014158
- HBG1 (hemoglobin subunit gamma 1): ExTRI2; PMID 31004025
- IFNG (interferon gamma): ExTRI2; PMID 19933858
- IL1B (interleukin 1 beta): ExTRI2; PMID 19933858
- LGR5 (leucine rich repeat containing G protein-coupled receptor 5): ExTRI2; PMID 21196933
- MBD4 (methyl-CpG binding domain 4, DNA glycosylase): ExTRI2; PMID 20032459
- MBD6 (methyl-CpG binding domain protein 6): ExTRI2; PMID 20032459
- MLH1 (mutL homolog 1): ExTRI2; PMID 16701802
- MYD88 (MYD88 innate immune signal transduction adaptor): ExTRI2; PMID 19933858
- TLR2 (toll like receptor 2): ExTRI2; PMID 19933858
- TLR4 (toll like receptor 4): ExTRI2; PMID 19933858
- TNF (tumor necrosis factor): ExTRI2; PMID 19933858
- U2AF1 (U2 small nuclear RNA auxiliary factor 1): ExTRI2; PMID 12456662
- VAMP7 (vesicle associated membrane protein 7): ExTRI2; PMID 17133344
